3-(3,4,5-trimethoxybenzylidene)-5-carboethoxyindolin-2-one
Homo sapiens, Comparative Toxicogenomics Database, MeSH C546706

3-(3,4,5-trimethoxybenzylidene)-5-carboethoxyindolin-2-one results in increased expression of protein:
- CCNB1 (PMID 19883635)

3-(3,4,5-trimethoxybenzylidene)-5-carboethoxyindolin-2-one results in increased expression of protein modified form:
- CDC25C (PMID 19883635)

3-(3,4,5-trimethoxybenzylidene)-5-carboethoxyindolin-2-one results in decreased expression of protein:
- CDK1 (PMID 19883635)

3-(3,4,5-trimethoxybenzylidene)-5-carboethoxyindolin-2-one affects the localization of protein:
- CYCS (PMID 19883635)
